# TBXA2R
Organism: Homo sapiens
Identifier: P21731
Protein name: Thromboxane A2 receptor

Regulation collected from pathway and interaction resources:
1. PRKCA (Protein kinase C alpha type) inhibits TBXA2R [BioGRID, HINT, NCI-PID, PhosphoSite, SIGNOR, Wang, iPTMnet; PMID 11504827, 12370102, 10827090, 15100160, 17466390, 18578522, 24490858, 11015313, 11516166, 14530262, 16956790, 7961988, 9054415, 9560198, 9915793]
2. PRKCB (Protein kinase C beta type) inhibits TBXA2R [NCI-PID, Wang; PMID 11015313, 11516166, 14530262, 15100160, 16956790, 17466390, 7961988, 9054415, 9560198, 9915793]
3. PRKCD (Protein kinase C delta type) inhibits TBXA2R [NCI-PID, Wang; PMID 11015313, 11516166, 14530262, 15100160, 16956790, 17466390, 7961988, 9054415, 9560198, 9915793]
4. PRKCE (Protein kinase C epsilon type) inhibits TBXA2R [NCI-PID, Wang; PMID 11015313, 11516166, 14530262, 15100160, 16956790, 17466390, 7961988, 9054415, 9560198, 9915793]
5. PRKCG (Protein kinase C gamma type) inhibits TBXA2R [NCI-PID, Wang; PMID 11015313, 11516166, 14530262, 15100160, 16956790, 17466390, 7961988, 9054415, 9560198, 9915793]
6. PRKCH (Protein kinase C eta type) inhibits TBXA2R [NCI-PID, Wang; PMID 11015313, 11516166, 14530262, 15100160, 16956790, 17466390, 7961988, 9054415, 9560198, 9915793]
7. PRKCH (PRKCH upstream open reading frame 2) inhibits TBXA2R [NCI-PID, Wang; PMID 11015313, 11516166, 14530262, 15100160, 16956790, 17466390, 7961988, 9054415, 9560198, 9915793]
8. PRKCQ (Protein kinase C theta type) inhibits TBXA2R [NCI-PID, Wang; PMID 11015313, 11516166, 14530262, 15100160, 16956790, 17466390, 7961988, 9054415, 9560198, 9915793]
9. GNA13 (Guanine nucleotide-binding protein subunit alpha-13) activates TBXA2R [BioGRID, Cellinker, HINT, HPRD, Lit-BM-17, Wang; PMID 10488151, 16212421, 12399457, 15782186, 10395940, 8290554]
10. PRKACA (cAMP-dependent protein kinase catalytic subunit alpha) inhibits TBXA2R [NCI-PID, PhosphoSite, SIGNOR, Wang, iPTMnet; PMID 11749379, 12147288, 14530262, 10827090, 11389883, 7961988]
11. PRKG1 (cGMP-dependent protein kinase 1) inhibits TBXA2R [NCI-PID, PhosphoSite, Wang, iPTMnet; PMID 11516166, 14530262, 17466390, 9560198, 9915793]
12. GHRL (Appetite-regulating hormone) acts on TBXA2R [CellTalkDB, Lit-BM-17; PMID 32103204, 18573679]
13. GNB1 (Guanine nucleotide-binding protein G(I)/G(S)/G(T) subunit beta-1) activates TBXA2R [HINT, Lit-BM-17, Wang; PMID 12399457, 15782186]
14. GRK2 (G protein-coupled receptor kinase 2) inhibits TBXA2R [NCI-PID, PhosphoSite, SIGNOR, Wang, iPTMnet; PMID 16956790, 10085139]
15. GRK3 (G protein-coupled receptor kinase 3) inhibits TBXA2R [NCI-PID, PhosphoSite, SIGNOR, Wang, iPTMnet; PMID 10085139, 16956790]
16. GNAI2 (Guanine nucleotide-binding protein G(i) subunit alpha-2) acts on TBXA2R [CellTalkDB, EMBRACE, Fantom5, Ramilowski2015, STRING, connectomeDB2020, iTALK; PMID 16212421]
17. GRK5 (G protein-coupled receptor kinase 5) acts on TBXA2R [HPRD, InnateDB, PhosphoPoint; PMID 11504827]
18. GRK6 (G protein-coupled receptor kinase 6) acts on TBXA2R [HPRD, PhosphoPoint; PMID 11504827]
19. RAF1 (RAF proto-oncogene serine/threonine-protein kinase) acts on TBXA2R [HPRD, PhosphoPoint; PMID 16413928]
20. TBXAS1 complex acts on TBXA2R [CellChatDB, CellPhoneDB; PMID 34949672]
21. TGM2 (Protein-glutamine gamma-glutamyltransferase 2) acts on TBXA2R [CellTalkDB, EMBRACE, Fantom5, STRING, iTALK; PMID 32196115]
22. Signalling regulators without a cited paper, each activates TBXA2R: GNG2 [Wang]
23. EGR1 (Early growth response protein 1) induces transcription of TBXA2R [DoRothEA-A, ExTRI, HTRI, HTRIdb, NTNU.Curated, PAZAR, SIGNOR, TRRUST, DoRothEA confidence A; PMID 18698092, 19067769, 19747485]
24. SP1 (Transcription factor Sp1) induces transcription of TBXA2R [DoRothEA-A, ExTRI, HTRI, HTRIdb, JASPAR, SIGNOR, TFactS, TRRD, TRRUST, DoRothEA confidence A; PMID 12466967, 18698092, 19747485]
25. PPARG (Peroxisome proliferator-activated receptor gamma) represses transcription of TBXA2R [GEREDB, NTNU.Curated; PMID 11777901, 16499875]
26. ETS1 (Protein C-ets-1) induces transcription of TBXA2R [DoRothEA-A, ExTRI, HTRI, HTRIdb, NTNU.Curated, TRRUST, DoRothEA confidence A; PMID 18698092]
27. GATA1 (Erythroid transcription factor) induces transcription of TBXA2R [DoRothEA-A, ExTRI, HTRI, HTRIdb, NTNU.Curated, TRRUST, DoRothEA confidence A; PMID 18698092]
28. NFE2 (Transcription factor NF-E2 45 kDa subunit) induces transcription of TBXA2R [DoRothEA-A, ExTRI, HTRI, HTRIdb, NTNU.Curated, TRRUST, DoRothEA confidence A; PMID 18698092]
29. WT1 (Wilms tumor protein) represses transcription of TBXA2R [DoRothEA-A, ExTRI, HTRI, HTRIdb, TRRUST, DoRothEA confidence A; PMID 19067769]
30. hsa-miR-31 targets the mRNA of TBXA2R [miRTarBase; PMID 24558106]
31. 5280360 acts on TBXA2R [Guide2Pharma; PMID 10634944]
32. 5280363 acts on TBXA2R [Guide2Pharma; PMID 10634944]
33. 5311493 activates TBXA2R [SIGNOR; PMID 31160049]
34. Small molecules without a cited paper, each acts on TBXA2R: 13342 [CancerDrugsDB]
35. Phosphorylation at Ser145 by PRKCA [PhosphoSite, SIGNOR; PMID 16956790]
36. Phosphorylation at Ser239 by GRK3 [NCI-PID, PhosphoSite, SIGNOR; PMID 10085139, 16956790]; GRK2 [NCI-PID, PhosphoSite, SIGNOR; PMID 10085139, 16956790]
37. Phosphorylation at Ser324 by PRKCA [PhosphoSite]; PRKACA [PhosphoSite]
38. Phosphorylation at Ser329 by PRKACA [KEA, NCI-PID, PhosphoSite; PMID 11749379, 10827090, 11389883, 7961988]; PRKCA [PhosphoSite]
39. Phosphorylation at Ser330 by PRKACA [PhosphoSite]; PRKG1 [PhosphoSite]
40. Phosphorylation at Ser331 by PRKCA [NCI-PID, PhosphoSite; PMID 11516166, 14530262, 17466390, 9560198, 9915793]; PRKG1 [NCI-PID, PhosphoSite; PMID 11516166, 14530262, 17466390, 9560198, 9915793]; PRKACA [PhosphoSite, SIGNOR; PMID 12147288]
41. Phosphorylation at Thr332 by PRKACA [PhosphoSite]; PRKG1 [PhosphoSite]
42. Phosphorylation at Thr337 by PRKCA [NCI-PID, PhosphoSite; PMID 11015313, 11516166, 14530262, 15100160, 16956790, 17466390, 7961988, 9054415, 9560198, 9915793]
43. Phosphorylation at Ser357 by GRK3 [PhosphoSite, SIGNOR; PMID 16956790]; GRK2 [PhosphoSite, SIGNOR; PMID 16956790]
44. Phosphorylation at Thr399 by PRKCA [PhosphoSite]
45. Binding partners, no direction known: KCNMA1 [BioGRID, IntAct, Lit-BM-17; PMID 23255603, 20959415]; NME2 [HPRD, Lit-BM-17; PMID 14976202]; PRDX4 [Lit-BM-17, SPIKE; PMID 17644091]; PSMA7 [HINT, Lit-BM-17; PMID 17202780, 17499743]; PSME3 [HINT, Lit-BM-17; PMID 17202780, 17499743]; PTGIR [HINT, Lit-BM-17; PMID 20522800, 23493750, 15471868]; TBXA2R [BioGRID, HINT, HPRD, Lit-BM-17; PMID 17134677, 17202780, 20522800, 21213014, 23493750, 12551898, 15893915, 16565578]; YWHAZ [HPRD, Lit-BM-17; PMID 16413928]

Intercellular roles and location: adhesion, cell adhesion, cell surface, extracellular, intracellular, plasma membrane, plasma membrane transmembrane, receptor, transmembrane